# The Synthetic CPP, Transportan (Transportan) Family (TC 2.B.10)

Transporter Classification Database family. Class 2: Electrochemical Potential-driven Transporters; subclass 2.B: Nonribosomally synthesized porters.

Transportan is a chimeric cell-penetrating peptide constructed from the peptides galanin (P47216) and mastoparan (TC#1.C.32). It has the ability to internalize living cells carrying a hydrophilic load. Bárány-Wallje et al. (2004) determined its NMR solution structure and investigated the position of transportan in neutral bicelles. The structure revealed a well-defined alpha-helix in the C-terminal mastoparan part of the peptide and a weaker tendency to form an alpha-helix in the N-terminal domain. The position of the peptide in relation to the membrane showed that the peptide lies parallel to, and in the head-group region of the membrane surface. These arginine-rich CPPs (SR9, HR9 and PR9) can form stable complexes with plasmid DNA at the optimized nitrogen/phosphate ratio of 3 and deliver plasmid DNA into Paramecium caudatum in a noncovalent manner (Dai et al., 2011).

The kinetics and thermodynamics of binding of transportan 10 (tp10) and four of its variants to phospholipid vesicles, and the kinetics of peptide-induced dye efflux, have been compared by Yandek et al. (2008). Tp10 is a 21-residue, amphipathic, cationic, cell-penetrating peptide similar to helical antimicrobial peptides. The tp10 variants examined include amidated and free peptides, and replacements of tyrosine by tryptophan. Carboxy-terminal amidation or substitution of tryptophan for tyrosine enhances binding and activity. The Gibbs energy for insertion into the bilayer core was calculated using hydrophobicity scales of residue transfer from water to octanol and to the membrane/water interface. Peptide-induced efflux became faster as the Gibbs energies for binding and insertion of the tp10 variants decreased. If anionic lipids were included, binding and efflux rate increased, as expected because all tp10 variants are cationic.

The general transport reaction catalyzed by transportans is: transportan/cargo (out) transportan/cargo (in)